2-(2-imidazolin-2-yl)-1-phenyl-1H-indole
organism not stated, Comparative Toxicogenomics Database, MeSH C101943

2-(2-imidazolin-2-yl)-1-phenyl-1H-indole results in increased secretion of protein:
- INS1 (PMID 12475789)

Interactions in context:
- 2-(2-imidazolin-2-yl)-1-phenyl-1H-indole promotes the reaction [Glucose results in increased secretion of INS1 protein] (PMID 12475789)
